MNXR123632: cis-methoxy-meroacyl-AMP transferase

Reaction: a 3-oxo-C85-cis-methoxy-mycolate-[pks13] + CO2 + CoA + AMP = a cis-methoxy-C59-meroacyl-adenylate + polyketide synthase PKS13 + 2-carboxyhexacosanoyl-CoA
Not balanced or not checked.
EC numbers: 2.3.1

The same reaction in each source database:
- MetaCyc RXN1G-98 (cis-methoxy-meroacyl-AMP transferase): a cis-methoxy-C59-meroacyl-adenylate + 2-carboxycerotoyl-CoA + polyketide synthase PKS13 => a 3-oxo-C85-cis-methoxy-mycolate-[pks13] + coenzyme A + AMP + CO2
